Reaction: S-Adenosyl-L-methionine + N-Acetyl-O-demethylpuromycin <-> S-Adenosyl-L-homocysteine + N-Acetylpuromycin (SABIO-RK)